MNXR184799: reaction in the MetaNetX namespace

Reaction: L-alanine + N-acetyldemethylphosphinothricinyl-L-alanyl-[PhsB non-ribosomal peptide synthase] + ATP = diphosphate + AMP
Not balanced or not checked.
Compounds:
- L-alanine (MNXM1105732; chebi:57972), C3H7NO2, charge 0, SMILES C[C@H]([NH3+])C(=O)[O-]
- N-acetyldemethylphosphinothricinyl-L-alanyl-[PhsB non-ribosomal peptide synthase] (MNXM163856; metacycM:AcDMPT-L-Alanyl-PhsB), C23H39N5O13P2S*2, charge -2, SMILES [*]N[C@@H](COP(=O)([O-])OCC(C)(C)[C@@H](O)C(=O)NCCC(=O)NCCSC(=O)[C@H](C)NC(=O)[C@H](CC[PH](=O)[O-])NC(C)=O)C([*])=O
- ATP (MNXM3; chebi:30616), C10H12N5O13P3, charge -4, SMILES NC1=NC=NC2=C1N=CN2[C@@H]1O[C@H](COP(=O)([O-])OP(=O)([O-])OP(=O)([O-])[O-])[C@@H](O)[C@H]1O
- diphosphate (MNXM11; chebi:33019), HO7P2, charge -3, SMILES [H]OP(=O)([O-])OP(=O)([O-])[O-]
- AMP (MNXM728294; chebi:456215), C10H12N5O7P, charge -2, SMILES NC1=NC=NC2=C1N=CN2[C@@H]1O[C@H](COP(=O)([O-])[O-])[C@@H](O)[C@H]1O

The same reaction in each source database:
- ModelSEED rxn42801: ATP + L-Alanine + AcDMPT-L-Alanyl-PhsB = PPi + AMP + H+
